Curated chemical-gene interactions, Comparative Toxicogenomics Database (part 38 of 41)
Organism: Mus musculus

- the compound results in increased positive regulation of reactive oxygen species biosynthetic process, in Adipose Tissue (PMID 26408789)
- the compound results in increased positive regulation of reactive oxygen species biosynthetic process, in Aorta (PMID 27107694)
- Diosgenin inhibits the reaction [the compound results in increased positive regulation of reactive oxygen species biosynthetic process], in Liver (PMID 26408789)
- Diosgenin inhibits the reaction [the compound results in increased positive regulation of reactive oxygen species biosynthetic process], in Adipose Tissue (PMID 26408789)
- geraniol inhibits the reaction [the compound results in increased positive regulation of reactive oxygen species biosynthetic process], in Aorta (PMID 27107694)
- Anthocyanins inhibits the reaction [the compound results in increased positive regulation of reactive oxygen species metabolic process], in Kidney (PMID 24795233)
- the compound results in increased positive regulation of reactive oxygen species metabolic process, in Kidney (PMID 24795233)
- 7,14-dihydroxydocosa-4,8,10,12,16,19-hexaenoic acid inhibits the reaction [the compound results in increased positive regulation of sequestering of triglyceride], in Liver (PMID 29414781)
- alisol B inhibits the reaction [[the compound co-treated with Carbon Tetrachloride] results in increased positive regulation of sequestering of triglyceride], in Liver (PMID 35745142)
- Berberine inhibits the reaction [[the compound results in increased positive regulation of sequestering of triglyceride] which results in increased abundance of Triglycerides], in Blood (PMID 37511356)
- [the compound co-treated with Carbon Tetrachloride] results in increased positive regulation of sequestering of triglyceride, in Liver (PMID 35745142)
- the compound promotes the reaction [Tetrachlorodibenzodioxin results in increased positive regulation of sequestering of triglyceride], in Liver (PMID 27713108)
- the compound results in increased positive regulation of sequestering of triglyceride, in Liver (PMID 25943029, 27713108, 29176715)
- Particulate Matter inhibits the reaction [the compound results in increased positive regulation of sequestering of triglyceride], in Liver (PMID 29176715)
- Tetrachlorodibenzodioxin promotes the reaction [the compound results in increased positive regulation of sequestering of triglyceride], in Liver (PMID 27713108)
- the compound results in increased positive regulation of somatic stem cell population maintenance, in Bone Marrow (PMID 29305999)
- [bromodichloromethane co-treated with the compound] affects positive regulation of T cell cytokine production, in Liver (PMID 24211274)
- NLRP3 protein promotes the reaction [[Streptozocin co-treated with the compound] results in increased positive regulation of tight junction disassembly], in Coronary Vessels (PMID 27783111)
- [Streptozocin co-treated with the compound] results in increased positive regulation of tight junction disassembly, in Coronary Vessels (PMID 27783111)
- bergenin inhibits the reaction [[Streptozocin co-treated with the compound] results in increased positive regulation of triglyceride biosynthetic process], in Liver (PMID 37482253)
- [[the compound co-treated with Dietary Sucrose] results in increased positive regulation of triglyceride biosynthetic process] which results in increased abundance of Triglycerides, in Serum (PMID 36511616)
- [the compound co-treated with Streptozocin] results in increased positive regulation of triglyceride biosynthetic process, in Liver (PMID 30129056)
- the compound results in increased positive regulation of triglyceride biosynthetic process, in Epididymis, Adipose Tissue, Subcutaneous Fat (PMID 36801214)
- the compound results in increased positive regulation of triglyceride biosynthetic process, in Blood, Serum (PMID 33982526, 38006352)
- [Diethylhexyl Phthalate co-treated with the compound] results in increased positive regulation of triglyceride biosynthetic process, in Liver (PMID 34303773)
- nuciferine inhibits the reaction [[the compound co-treated with Streptozocin] results in increased positive regulation of triglyceride biosynthetic process], in Liver (PMID 30129056)
- nuciferine inhibits the reaction [the compound results in increased positive regulation of triglyceride biosynthetic process], in Blood, Serum (PMID 33982526, 38006352)
- [sodium arsenite co-treated with the compound] results in increased positive regulation of triglyceride biosynthetic process, in Retroperitoneal Space, Adipose Tissue (PMID 36801214)
- sodium arsenite promotes the reaction [the compound results in increased positive regulation of triglyceride biosynthetic process], in Epididymis, Adipose Tissue, Subcutaneous Fat (PMID 36801214)
- [Streptozocin co-treated with the compound] results in increased positive regulation of triglyceride biosynthetic process, in Liver (PMID 37482253)
- the compound results in increased positive regulation of tumor necrosis factor-mediated signaling pathway, in Liver (PMID 17661402)
- [bromodichloromethane co-treated with the compound] affects positive regulation of type II interferon production, in Liver (PMID 24211274)
- CYP2E1 protein affects the reaction [[bromodichloromethane co-treated with the compound] affects positive regulation of type II interferon production], in Liver (PMID 24211274)
- the compound results in increased positive regulation of vascular permeability, in Myocardium (PMID 27689324)
- NLRP3 gene mutant form inhibits the reaction [the compound results in increased positive regulation of vascular permeability], in Myocardium (PMID 27689324)
- [4-(4-(3-adamantan-1-ylureido)cyclohexyloxy)benzoic acid co-treated with the compound] inhibits the reaction [6,7-dichloro-1H-indole-2,3-dione 3-oxime inhibits the reaction [Serotonin results in increased positive regulation of vasoconstriction]], in Coronary Vessels (PMID 25724490)
- 4-(4-(3-adamantan-1-ylureido)cyclohexyloxy)benzoic acid inhibits the reaction [the compound inhibits the reaction [Acetylcholine inhibits the reaction [Serotonin results in increased positive regulation of vasoconstriction]]], in Coronary Vessels (PMID 25724490)
- 4-(4-(3-adamantan-1-ylureido)cyclohexyloxy)benzoic acid inhibits the reaction [the compound inhibits the reaction [Nitroprusside inhibits the reaction [Serotonin results in increased positive regulation of vasoconstriction]]], in Coronary Vessels (PMID 25724490)
- 4-(4-(3-adamantan-1-ylureido)cyclohexyloxy)benzoic acid inhibits the reaction [the compound inhibits the reaction [NS 1619 inhibits the reaction [Serotonin results in increased positive regulation of vasoconstriction]]], in Coronary Vessels (PMID 25724490)
- the compound inhibits the reaction [Acetylcholine inhibits the reaction [Phenylephrine results in increased positive regulation of vasoconstriction]], in Aorta, Thoracic (PMID 27107694)
- the compound inhibits the reaction [Acetylcholine inhibits the reaction [Serotonin results in increased positive regulation of vasoconstriction]], in Coronary Vessels (PMID 25724490)
- the compound inhibits the reaction [Nitroprusside inhibits the reaction [Serotonin results in increased positive regulation of vasoconstriction]], in Coronary Vessels (PMID 25724490)
- the compound inhibits the reaction [NS 1619 inhibits the reaction [Serotonin results in increased positive regulation of vasoconstriction]], in Coronary Vessels (PMID 25724490)
- geraniol inhibits the reaction [the compound inhibits the reaction [Acetylcholine inhibits the reaction [Phenylephrine results in increased positive regulation of vasoconstriction]]], in Aorta, Thoracic (PMID 27107694)
- [butylbenzyl phthalate co-treated with the compound] results in increased positive regulation of white fat cell proliferation, in Adipose Tissue, White (PMID 32905190)
- [Diethylhexyl Phthalate co-treated with the compound] affects preantral ovarian follicle growth, in Ovary, Ovarian Follicle (PMID 30939196)
- 3-(indol-3-yl)propionic acid inhibits the reaction [the compound results in increased production of molecular mediator involved in inflammatory response], in Adipose Tissue, Adipocytes (PMID 35509122)
- [the compound co-treated with Allura Red AC Dye] results in increased production of molecular mediator involved in inflammatory response, in Colon (PMID 37719200)
- [[the compound co-treated with Allura Red AC Dye] results in increased production of molecular mediator involved in inflammatory response] which results in increased expression of NOS2 protein, in Colon (PMID 37719200)
- the compound results in increased production of molecular mediator involved in inflammatory response, in Adipose Tissue, Adipocytes (PMID 35509122)
- the compound results in increased prostaglandin production involved in inflammatory response, in Liver, Capillaries, Endothelial Cells, Cells, Cultured (PMID 30809151)
- [the compound results in increased prostaglandin production involved in inflammatory response] which results in increased abundance of 6-Ketoprostaglandin F1 alpha, in Liver, Capillaries, Endothelial Cells, Cells, Cultured (PMID 30809151)
- [the compound results in increased prostaglandin production involved in inflammatory response] which results in increased abundance of Dinoprost, in Liver, Capillaries, Endothelial Cells, Cells, Cultured (PMID 30809151)
- [the compound results in increased prostaglandin production involved in inflammatory response] which results in increased abundance of Dinoprostone, in Liver, Capillaries, Endothelial Cells, Cells, Cultured (PMID 30809151)
- [the compound results in increased prostaglandin production involved in inflammatory response] which results in increased abundance of Prostaglandin D2, in Liver, Capillaries, Endothelial Cells, Cells, Cultured (PMID 30809151)
- [the compound co-treated with Dextran Sulfate] results in decreased protein lipidation, in Ileum (PMID 35439472)
- obeticholic acid inhibits the reaction [[the compound co-treated with Dextran Sulfate] results in decreased protein lipidation], in Ileum (PMID 35439472)
- [Cadmium co-treated with the compound] results in increased protein modification process, in Heart (PMID 34875320)
- [[Cadmium co-treated with the compound] results in increased protein modification process] which results in increased abundance of 3-nitrotyrosine, in Heart (PMID 34875320)
- the compound results in increased protein modification process, in Heart (PMID 34875320)
- [the compound results in increased protein modification process] which results in increased abundance of 3-nitrotyrosine, in Heart (PMID 34875320)
- [the compound co-treated with testosterone 17 beta-cypionate] results in increased protein oxidation, in Liver (PMID 29704577)
- Sodium Selenite promotes the reaction [[Streptozocin co-treated with the compound] results in increased protein oxidation], in Liver (PMID 26522834)
- [Streptozocin co-treated with the compound] results in increased protein oxidation, in Liver (PMID 26522834)
- [the compound results in increased activity of PARP1 protein] which results in increased protein poly-ADP-ribosylation, in Liver (PMID 30165350)
- the compound results in increased protein poly-ADP-ribosylation, in Muscle, Smooth, Vascular (PMID 21719015)
- the compound results in increased protein poly-ADP-ribosylation, in Liver (PMID 30165350)
- Minocycline inhibits the reaction [the compound results in increased protein poly-ADP-ribosylation], in Muscle, Smooth, Vascular (PMID 21719015)
- N-(oxo-5,6-dihydrophenanthridin-2-yl)-N,N-dimethylacetamide hydrochloride inhibits the reaction [[the compound results in increased activity of PARP1 protein] which results in increased protein poly-ADP-ribosylation], in Liver (PMID 30165350)
- N-(oxo-5,6-dihydrophenanthridin-2-yl)-N,N-dimethylacetamide hydrochloride inhibits the reaction [the compound results in increased protein poly-ADP-ribosylation], in Liver (PMID 30165350)
- the compound results in decreased protein sialylation, in Epididymis, Adipose Tissue, White (PMID 28031460)
- [the compound results in decreased protein sialylation] which results in decreased glycosylation of and results in decreased activity of ITGB1 protein, in Epididymis, Adipose Tissue, White (PMID 28031460)
- the compound results in increased protein ubiquitination, in Adipocytes (PMID 19030233)
- [the compound co-treated with 2,2',4,4'-tetrabromodiphenyl ether] results in increased pyruvate biosynthetic process, in Serum (PMID 29523931)
- celastrol inhibits the reaction [the compound results in decreased pyruvate dehydrogenase (acetyl-transferring) activity], in Quadriceps Muscle, Mitochondria (PMID 35679966)
- the compound results in decreased pyruvate dehydrogenase (acetyl-transferring) activity, in Quadriceps Muscle, Mitochondria (PMID 35679966)
- [caffeic acid phenethyl ester co-treated with the compound] results in decreased pyruvate dehydrogenase activity, in Liver (PMID 28223344)
- GW 4064 inhibits the reaction [[caffeic acid phenethyl ester co-treated with the compound] results in decreased pyruvate dehydrogenase activity], in Liver (PMID 28223344)
- the compound affects pyruvate metabolic process, in Serum (PMID 33070067)
- [the compound affects pyruvate metabolic process] which results in decreased abundance of Pyruvic Acid, in Serum (PMID 33070067)
- the compound results in increased reactive nitrogen species metabolic process, in Heart (PMID 30912652)
- the compound inhibits the reaction [Arsenic results in increased reactive oxygen species biosynthetic process], in Lung (PMID 29741077)
- the compound promotes the reaction [sodium arsenite results in increased reactive oxygen species biosynthetic process], in Heart (PMID 29387111)
- the compound results in increased reactive oxygen species biosynthetic process, in Liver (PMID 26548909)
- the compound results in increased reactive oxygen species biosynthetic process, in Heart (PMID 27260466)
- the compound results in increased reactive oxygen species biosynthetic process, in Kidney (PMID 29113807)
- the compound results in increased reactive oxygen species biosynthetic process, in Liver, Mitochondria (PMID 29755549)
- the compound results in increased reactive oxygen species biosynthetic process, in Erythrocytes (PMID 28593471)
- the compound results in increased reactive oxygen species biosynthetic process, in Erythrocytes, Mitochondria (PMID 28593471)
- Exenatide inhibits the reaction [[Streptozocin co-treated with the compound] results in increased reactive oxygen species biosynthetic process], in Pancreas, Insulin-Secreting Cells (PMID 27939242)
- [Fructose co-treated with the compound] results in increased reactive oxygen species biosynthetic process, in Heart, Mitochondria (PMID 28916335)
- Quercetin inhibits the reaction [the compound results in increased reactive oxygen species biosynthetic process], in Heart (PMID 27260466)
- Resveratrol inhibits the reaction [the compound results in increased reactive oxygen species biosynthetic process], in Heart (PMID 27260466)
- [sodium arsenite co-treated with the compound] results in increased reactive oxygen species biosynthetic process, in Liver (PMID 30097599)
- sodium arsenite promotes the reaction [the compound results in increased reactive oxygen species biosynthetic process], in Liver, Mitochondria (PMID 29755549)
- sodium arsenite promotes the reaction [the compound results in increased reactive oxygen species biosynthetic process], in Erythrocytes (PMID 28593471)
- sodium arsenite promotes the reaction [the compound results in increased reactive oxygen species biosynthetic process], in Erythrocytes, Mitochondria (PMID 28593471)
- sodium cyanate inhibits the reaction [the compound results in increased reactive oxygen species biosynthetic process], in Kidney (PMID 29113807)
- [Streptozocin co-treated with the compound] results in increased reactive oxygen species biosynthetic process, in Pancreas, Insulin-Secreting Cells (PMID 27939242)
- troxerutin inhibits the reaction [[Fructose co-treated with the compound] results in increased reactive oxygen species biosynthetic process], in Heart, Mitochondria (PMID 28916335)
- [APOE protein affects the susceptibility to the compound] which affects reactive oxygen species metabolic process, in Liver (PMID 32976958)
- [[APOE protein affects the susceptibility to the compound] which affects reactive oxygen species metabolic process] which affects the abundance of Reactive Oxygen Species, in Liver (PMID 32976958)
- Atorvastatin inhibits the reaction [[[APOE protein affects the susceptibility to the compound] which affects reactive oxygen species metabolic process] which affects the abundance of Reactive Oxygen Species], in Liver (PMID 32976958)
- bisphenol A promotes the reaction [[the compound affects reactive oxygen species metabolic process] which results in increased abundance of Reactive Oxygen Species], in Liver (PMID 33265944)
- the compound affects reactive oxygen species metabolic process, in Liver (PMID 33265944)
- the compound affects reactive oxygen species metabolic process, in Kidney (PMID 39265716)
- [the compound affects reactive oxygen species metabolic process] which results in increased abundance of Reactive Oxygen Species, in Liver (PMID 33265944)
- [the compound affects reactive oxygen species metabolic process] which results in increased abundance of Reactive Oxygen Species, in Kidney (PMID 39265716)
- ginkgolide B inhibits the reaction [[[APOE protein affects the susceptibility to the compound] which affects reactive oxygen species metabolic process] which affects the abundance of Reactive Oxygen Species], in Liver (PMID 32976958)
- [Streptozocin co-treated with the compound] affects reactive oxygen species metabolic process, in Kidney (PMID 39265716)
- [[Streptozocin co-treated with the compound] affects reactive oxygen species metabolic process] which results in increased abundance of Reactive Oxygen Species, in Kidney (PMID 39265716)
- TERT protein inhibits the reaction [[[Streptozocin co-treated with the compound] affects reactive oxygen species metabolic process] which results in increased abundance of Reactive Oxygen Species], in Kidney (PMID 39265716)
- the compound results in increased reduction of food intake in response to dietary excess (PMID 32979393)
- the compound affects regulation of action potential firing pattern, in Colon, Myocytes, Smooth Muscle (PMID 27288421)
- Nitroprusside inhibits the reaction [the compound affects regulation of action potential firing pattern], in Colon, Myocytes, Smooth Muscle (PMID 27288421)
- [the compound co-treated with Streptozocin] results in decreased regulation of bile acid metabolic process, in Liver (PMID 29382564)
- [the compound co-treated with Streptozocin] results in decreased regulation of bile acid metabolic process, in Ileum (PMID 29382564)
- [[the compound co-treated with Streptozocin] results in decreased regulation of bile acid metabolic process] which results in decreased abundance of Cholic Acid, in Liver (PMID 29382564)
- [[the compound co-treated with Streptozocin] results in decreased regulation of bile acid metabolic process] which results in decreased abundance of Deoxycholic Acid, in Liver (PMID 29382564)
- [[the compound co-treated with Streptozocin] results in decreased regulation of bile acid metabolic process] which results in decreased abundance of muricholic acid, in Liver (PMID 29382564)
- [[the compound co-treated with Streptozocin] results in decreased regulation of bile acid metabolic process] which results in decreased abundance of muricholic acid, in Ileum (PMID 29382564)
- [[the compound co-treated with Streptozocin] results in decreased regulation of bile acid metabolic process] which results in decreased hydroxylation of Bile Acids and Salts, in Ileum (PMID 29382564)
- [[the compound co-treated with Streptozocin] results in decreased regulation of bile acid metabolic process] which results in increased abundance of Taurocholic Acid, in Liver (PMID 29382564)
- [[the compound co-treated with Streptozocin] results in decreased regulation of bile acid metabolic process] which results in increased abundance of tauromuricholic acid, in Liver (PMID 29382564)
- [[the compound co-treated with Streptozocin] results in decreased regulation of bile acid metabolic process] which results in increased abundance of tauromuricholic acid, in Ileum (PMID 29382564)
- the compound results in decreased regulation of bile acid metabolic process, in Liver (PMID 29382564)
- the compound results in decreased regulation of bile acid metabolic process, in Ileum (PMID 29382564)
- [the compound results in decreased regulation of bile acid metabolic process] which results in decreased abundance of Cholic Acid, in Liver (PMID 29382564)
- [the compound results in decreased regulation of bile acid metabolic process] which results in decreased abundance of muricholic acid, in Ileum (PMID 29382564)
- [the compound results in decreased regulation of bile acid metabolic process] which results in decreased abundance of ursodoxicoltaurine, in Liver (PMID 29382564)
- [the compound results in decreased regulation of bile acid metabolic process] which results in increased abundance of Chenodeoxycholic Acid, in Liver (PMID 29382564)
- [the compound results in decreased regulation of bile acid metabolic process] which results in increased abundance of hyodeoxycholic acid, in Liver (PMID 29382564)
- [the compound results in decreased regulation of bile acid metabolic process] which results in increased abundance of Taurochenodeoxycholic Acid, in Liver (PMID 29382564)
- [the compound results in decreased regulation of bile acid metabolic process] which results in increased abundance of Taurodeoxycholic Acid, in Liver (PMID 29382564)
- Streptozocin inhibits the reaction [[the compound results in decreased regulation of bile acid metabolic process] which results in decreased abundance of ursodoxicoltaurine], in Liver (PMID 29382564)
- Streptozocin inhibits the reaction [[the compound results in decreased regulation of bile acid metabolic process] which results in increased abundance of Chenodeoxycholic Acid], in Liver (PMID 29382564)
- Streptozocin inhibits the reaction [[the compound results in decreased regulation of bile acid metabolic process] which results in increased abundance of hyodeoxycholic acid], in Liver (PMID 29382564)
- Streptozocin inhibits the reaction [[the compound results in decreased regulation of bile acid metabolic process] which results in increased abundance of Taurodeoxycholic Acid], in Liver (PMID 29382564)
- Streptozocin promotes the reaction [[the compound results in decreased regulation of bile acid metabolic process] which results in increased abundance of Taurochenodeoxycholic Acid], in Liver (PMID 29382564)
- the compound promotes the reaction [[Gasoline co-treated with Vehicle Emissions] affects regulation of blood-brain barrier permeability], in Blood-Brain Barrier, Endothelial Cells, Astrocytes, Cells, Cultured (PMID 31132127)
- Losartan inhibits the reaction [the compound promotes the reaction [[Gasoline co-treated with Vehicle Emissions] affects regulation of blood-brain barrier permeability]], in Blood-Brain Barrier, Endothelial Cells, Astrocytes, Cells, Cultured (PMID 31132127)
- Curcumin inhibits the reaction [the compound affects regulation of cell diameter], in Adipocytes (PMID 27208389)
- Curcumin inhibits the reaction [the compound affects regulation of cell diameter], in Adipocytes, Brown (PMID 27208389)
- the compound affects regulation of cell diameter, in Adipocytes (PMID 27208389)
- the compound affects regulation of cell diameter, in Adipocytes, Brown (PMID 27208389)
- Lovastatin inhibits the reaction [the compound affects regulation of cell diameter], in Adipocytes, Brown (PMID 27208389)
- 1,1-dimethylbutyl-1-deoxy-Delta(9)-THC inhibits the reaction [the compound affects regulation of cell size], in Groin, Subcutaneous Fat (PMID 32949586)
- 1,1-dimethylbutyl-1-deoxy-Delta(9)-THC inhibits the reaction [the compound affects regulation of cell size], in Epididymis, Subcutaneous Fat (PMID 32949586)
- 3-N-1(spermine)-7, 24-dihydroxy-5-cholestane 24-sulfate inhibits the reaction [the compound affects regulation of cell size], in Adipose Tissue, White, Adipocytes (PMID 20075852)
- bardoxolone methyl inhibits the reaction [the compound affects regulation of cell size], in Adipose Tissue, Adipocytes (PMID 25637688)
- [Cadmium co-treated with the compound] affects regulation of cell size, in Heart (PMID 34875320)
- Cadmium promotes the reaction [the compound affects regulation of cell size], in Heart (PMID 34875320)
- the compound affects regulation of cell size, in Adipose Tissue, Adipocytes (PMID 25637688)
- the compound affects regulation of cell size, in Adipose Tissue, White, Adipocytes (PMID 20075852, 29852127)
- the compound affects regulation of cell size, in Adipose Tissue, Brown, Adipocytes (PMID 29852127)
- the compound affects regulation of cell size, in Groin, Adipose Tissue, White (PMID 30597221)
- the compound affects regulation of cell size, in Adipocytes (PMID 31472226, 39426530)
- the compound affects regulation of cell size, in Epididymis, Adipose Tissue, White, Adipocytes (PMID 31299271)
- the compound affects regulation of cell size, in Groin, Subcutaneous Fat (PMID 32949586)
- the compound affects regulation of cell size, in Epididymis, Subcutaneous Fat (PMID 32949586)
- the compound affects regulation of cell size, in Heart (PMID 34875320)
- ganoderic acid A inhibits the reaction [the compound affects regulation of cell size], in Adipose Tissue, White, Adipocytes (PMID 29852127)
- ganoderic acid A inhibits the reaction [the compound affects regulation of cell size], in Adipose Tissue, Brown, Adipocytes (PMID 29852127)
- IFNA2 protein alternative form inhibits the reaction [the compound affects regulation of cell size], in Epididymis, Adipose Tissue, White, Adipocytes (PMID 31299271)
- iodopravadoline inhibits the reaction [1,1-dimethylbutyl-1-deoxy-Delta(9)-THC inhibits the reaction [the compound affects regulation of cell size]], in Groin, Subcutaneous Fat (PMID 32949586)
- iodopravadoline inhibits the reaction [1,1-dimethylbutyl-1-deoxy-Delta(9)-THC inhibits the reaction [the compound affects regulation of cell size]], in Epididymis, Subcutaneous Fat (PMID 32949586)
- Lovastatin inhibits the reaction [the compound affects regulation of cell size], in Adipose Tissue, Brown, Adipocytes (PMID 29852127)
- Plant Extracts inhibits the reaction [the compound affects regulation of cell size], in Adipocytes (PMID 31472226)
- Plant Oils inhibits the reaction [the compound affects regulation of cell size], in Groin, Adipose Tissue, White (PMID 30597221)
- the compound affects regulation of cellular amino acid metabolic process, in Colon, Epithelium (PMID 29346762)
- [the compound affects regulation of cellular amino acid metabolic process] which results in increased abundance of 4-hydroxyphenylpyruvic acid, in Colon, Epithelium (PMID 29346762)
- [the compound affects regulation of cellular amino acid metabolic process] which results in increased abundance of Creatine, in Colon, Epithelium (PMID 29346762)
- [the compound affects regulation of cellular amino acid metabolic process] which results in increased abundance of gamma-Aminobutyric Acid, in Colon, Epithelium (PMID 29346762)
- [the compound affects regulation of cellular amino acid metabolic process] which results in increased abundance of Homovanillic Acid, in Colon, Epithelium (PMID 29346762)
- [the compound affects regulation of cholesterol metabolic process] which results in increased abundance of Cholesterol, in Liver (PMID 36234935)
- [the compound co-treated with Diethylhexyl Phthalate] affects regulation of cholesterol metabolic process, in Blood, Serum (PMID 38199361)
- torularhodin inhibits the reaction [[the compound affects regulation of cholesterol metabolic process] which results in increased abundance of Cholesterol], in Liver (PMID 36234935)
- the compound results in decreased regulation of circadian rhythm (PMID 25640840)
- [the compound results in decreased regulation of circadian rhythm] which affects regulation of locomotion involved in locomotory behavior (PMID 25640840)
- [the compound results in decreased regulation of circadian rhythm] which affects respiratory system process, in Respiratory System (PMID 25640840)
- [the compound results in decreased regulation of circadian rhythm] which affects the abundance of Cholesterol, in Plasma (PMID 25640840)
- [the compound results in decreased regulation of circadian rhythm] which affects the abundance of Triglycerides, in Plasma (PMID 25640840)
- [the compound results in decreased regulation of circadian rhythm] which affects the secretion of INS1 protein, in Plasma (PMID 25640840)
- [the compound results in decreased regulation of circadian rhythm] which affects the secretion of LEP protein, in Plasma (PMID 25640840)
- Resveratrol inhibits the reaction [the compound results in decreased regulation of circadian rhythm] (PMID 25640840)
- Resveratrol inhibits the reaction [[the compound results in decreased regulation of circadian rhythm] which affects regulation of locomotion involved in locomotory behavior] (PMID 25640840)
- Resveratrol inhibits the reaction [[the compound results in decreased regulation of circadian rhythm] which affects respiratory system process], in Respiratory System (PMID 25640840)

Compound: Dietary Fats (MeSH D004041)
